A biochemical reaction

Equation
Thioredoxin + ROOH <=> Thioredoxin disulfide + H2O + ROH

Compounds
H2O (C00001, H2O)
Thioredoxin (C00342, C10H14N4O4S2R4)
Thioredoxin disulfide (C00343, C10H12N4O4S2R4)
ROH (C01335, HOR)
ROOH (C15498, HO2R)

Substrate-product pairs
Thioredoxin / Thioredoxin disulfide (RC00013)

This reaction is thioredoxin:hydroperoxide oxidoreductase.
KEGG reaction R12570

Enzymes
thioredoxin-dependent peroxiredoxin (EC 1.11.1.24)
